L-valine biosynthesis in Janthinobacterium sp. (strain Marseille) (Minibacterium massiliensis)

Class: Amino-acid biosynthesis

Sub-pathway: L-valine from pyruvate
Step 2 of 4: Ketol-acid reductoisomerase (NADP(+)), gene ilvC (mma_2148), UniProt A6SZZ1, EC 1.1.1.86
  (2R)-2,3-dihydroxy-3-methylbutanoate + NADP(+) = (2S)-2-acetolactate + NADPH + H(+) [RHEA:22068]
  (2R,3R)-2,3-dihydroxy-3-methylpentanoate + NADP(+) = (S)-2-ethyl-2-hydroxy-3-oxobutanoate + NADPH + H(+) [RHEA:13493]
  Cofactors: Mg(2+)
  Function: Involved in the biosynthesis of branched-chain amino acids (BCAA). Catalyzes an alkyl-migration followed by a ketol-acid reduction of (S)-2-acetolactate (S2AL) to yield (R)-2,3-dihydroxy-isovalerate. In the isomerase reaction, S2AL is rearranged via a Mg-dependent methyl migration to produce 3-hydroxy-3-methyl-2-ketobutyrate (HMKB). In the reductase reaction, this 2-ketoacid undergoes a metal-dependent reduction by NADPH to yield (R)-2,3-dihydroxy-isovalerate.
  Evidence for the pathway: by sequence model
Step 3 of 4: Dihydroxy-acid dehydratase, gene ilvD (mma_0652), UniProt A6SVP5, EC 4.2.1.9
  (2R)-2,3-dihydroxy-3-methylbutanoate => 3-methyl-2-oxobutanoate + H2O [RHEA:24809]
  (2R,3R)-2,3-dihydroxy-3-methylpentanoate => (S)-3-methyl-2-oxopentanoate + H2O [RHEA:27694]
  Cofactors: [2Fe-2S] cluster, Mg(2+)
  Function: Functions in the biosynthesis of branched-chain amino acids. Catalyzes the dehydration of (2R,3R)-2,3-dihydroxy-3-methylpentanoate (2,3-dihydroxy-3-methylvalerate) into 2-oxo-3-methylpentanoate (2-oxo-3-methylvalerate) and of (2R)-2,3-dihydroxy-3-methylbutanoate (2,3-dihydroxyisovalerate) into 2-oxo-3-methylbutanoate (2-oxoisovalerate), the penultimate precursor to L-isoleucine and L-valine, respectively.
  Evidence for the pathway: by sequence model
